Ortholog: meiotic recombination protein SPO11
KEGG ortholog K10878
Symbol: SPO11

[Pathways]
* Meiosis - yeast (map04113)

[Functional classification]
* KEGG Orthology (KO) > Brite Hierarchies > Protein families: genetic information processing > Chromosome and associated proteins
* Chromosome and associated proteins > Eukaryotic type > Meiosis-specific proteins > DSB formation-related proteins

[Genes in model organisms]
* Homo sapiens (human): SPO11
* Mus musculus (house mouse): Spo11
* Drosophila melanogaster (fruit fly): mei-W68
* Caenorhabditis elegans (nematode): spo-11
* Saccharomyces cerevisiae (budding yeast): SPO11
* Arabidopsis thaliana (thale cress): SPO11-2, ATSPO11-1, RHL2
* Rattus norvegicus (rat): Spo11
* Danio rerio (zebrafish): spo11
* Schizosaccharomyces pombe (fission yeast): rec12
* Oryza sativa japonica (Japanese rice): SPO11-3, OsSPO11B, OsJ_36918, SPO11-1

[References]
* Cole F et al. Evolutionary conservation of meiotic DSB proteins: more than just Spo11. Genes Dev 24:1201-7 (2010) doi:10.1101/gad.1944710
* Neale MJ et al. Wild-type levels of Spo11-induced DSBs are required for normal single-strand resection during meiosis. Mol Cell 9:835-46 (2002) doi:10.1016/S1097-2765(02)00498-7
